Left side:
- 6alpha-hydroxytyphasterol [6α-hydroxytyphasterol]: CHEBI:188495; formula C28H50O4, charge 0; SMILES CC(C)[C@H](C)[C@@H](O)[C@H](O)[C@@H](C)[C@H]1CC[C@H]2[C@@H]3C[C@H](O)[C@H]4C[C@H](O)CC[C@]4(C)[C@H]3CC[C@]12C
- reduced [NADPH--hemoprotein reductase]: GENERIC:11964; reactive part FMNH2 (CHEBI:57618)
- O2 [dioxygen]: CHEBI:15379; formula O2, charge 0; SMILES O=O
Right side:
- typhasterol: CHEBI:27173; formula C28H48O4, charge 0; SMILES CC(C)[C@H](C)[C@@H](O)[C@H](O)[C@@H](C)[C@H]1CC[C@H]2[C@@H]3CC(=O)[C@H]4C[C@H](O)CC[C@]4(C)[C@H]3CC[C@]12C
- oxidized [NADPH--hemoprotein reductase]: GENERIC:11965; reactive part FMN (CHEBI:58210)
- H(+) [hydron]: CHEBI:15378; formula H, charge 1; SMILES [H+]
- 2 x H2O [water]: CHEBI:15377; formula H2O, charge 0; SMILES O
Reaction SMILES (left to right): [H][C@@]12C[C@H](O)[C@@]3([H])C[C@H](O)CC[C@]3(C)[C@@]1([H])CC[C@@]1(C)[C@@]2([H])CC[C@]1([H])[C@H](C)[C@@H](O)[C@H](O)[C@@H](C)C(C)C.CC1=C(C)C=C2C(=C1)NC1=C(NC(=O)NC1=O)N2C[C@H](O)[C@H](O)[C@H](O)COP(=O)([O-])[O-].O=O>>[H][C@@]12CC(=O)[C@@]3([H])C[C@H](O)CC[C@]3(C)[C@@]1([H])CC[C@@]1(C)[C@@]2([H])CC[C@]1([H])[C@H](C)[C@@H](O)[C@H](O)[C@@H](C)C(C)C.CC1=C(C)C=C2C(=C1)/N=C1/C(=O)[N-]C(=O)N=C1N2C[C@H](O)[C@H](O)[C@H](O)COP(=O)([O-])[O-].[H]O[H].[H]O[H].[H+]
Status: approved, chemically balanced.

Enzymes curated in Swiss-Prot (4 proteins, 3 organisms):
- Arabidopsis thaliana (Mouse-ear cress): CYP85A2, Cytochrome P450 85A2 (Q940V4; physiological direction left-to-right; experimental; PMID:11402205); CYP85A1, Cytochrome P450 85A1 (Q9FMA5; physiological direction left-to-right; experimental; PMID:11402205)
- Brachypodium distachyon (Purple false brome) (Trachynia distachya): CYP85A1, Cytochrome P450 85A1 (I1GQE7; physiological direction left-to-right; experimental; PMID:32146811)
- Oryza sativa subsp. japonica (Rice): CYP85A1, Cytochrome P450 85A1 (Q8GSQ1; physiological direction left-to-right; experimental; PMID:12427982, PMID:12445121)

Literature: PMID:12529536, PMID:11402205

These participants make up RHEA:69943: 6alpha-hydroxytyphasterol + reduced [NADPH--hemoprotein reductase] + O2 = typhasterol + oxidized [NADPH--hemoprotein reductase] + 2 H2O + H(+)
Cross-references: MetaCyc RXN-16171
Comment: RHEA:69943 part of RHEA:70035
